OR5I1 (olfactory receptor, family 5, subfamily I, member 1)
Signalling relations curated in SPIKE. Organism: Homo sapiens.

Member of: Olfactory receptors-F5 (family)